MNXR138071: L-ascorbate transport via proton symport

Reaction: Na(+) (MNXM27) [side 1] + L-ascorbate (MNXM727871) [side 1] = Na(+) (MNXM27) [side 2] + L-ascorbate (MNXM727871) [side 2]
Mass and charge balanced. Transport between compartments.
Compounds:
- Na(+) (MNXM27; chebi:29101), Na, charge 1, SMILES [Na+]
- L-ascorbate (MNXM727871; chebi:38290), C6H7O6, charge -1, SMILES O=C1O[C@H]([C@@H](O)CO)C([O-])=C1O

The same reaction in each source database:
- BiGG ASCBt4 (L-ascorbate transport via proton symport): Sodium [cytosol] + L-Ascorbate [cytosol] = L-Ascorbate [extracellular] + Sodium [extracellular]
- VMH ASCBt4: Sodium [extracellular] + L-ascorbate [extracellular] => Sodium [cytosol] + L-ascorbate [cytosol]
